Organism: Homo sapiens
Location: Cytoplasm; Multi-pass membrane protein; Apical cell membrane; cytosol
General function: Involved in transport
Specific function: Sodium-independent, high-affinity transport of large neutral amino acids such as phenylalanine, tyrosine, leucine, arginine and tryptophan, when associated with SLC3A2/4F2hc. Involved in cellular amino acid uptake. Acts as an amino acid exchanger. Involved in the transport of L-DOPA across the blood- brain barrier, and that of thyroid hormones triiodothyronine (T3) and thyroxine (T4) across the cell membrane in tissues such as placenta. Plays a role in neuronal cell proliferation (neurogenesis) in brain. Involved in the uptake of methylmercury (MeHg) when administered as the L-cysteine or D,L-homocysteine complexes, and hence plays a role in metal ion homeostasis and toxicity. Involved in the cellular activity of small molecular weight nitrosothiols, via the stereoselective transport of L- nitrosocysteine (L-CNSO) across the transmembrane. May play an important role in high-grade gliomas. Mediates blood-to-retina L- leucine transport across the inner blood-retinal barrier which in turn may play a key role in maintaining large neutral amino acids as well as neurotransmitters in the neural retina. Acts as the major transporter of tyrosine in fibroblasts
Domains: AA_permease (PF00324)

Pathways
Amiloride Action Pathway (SMP00133); Bendroflumethiazide Action Pathway (SMP00090); Blue diaper syndrome (SMP00583); Bumetanide Action Pathway (SMP00088); Chlorothiazide Action Pathway (SMP00078); Chlorthalidone Action Pathway (SMP00122); Cyclothiazide Action Pathway (SMP00103); Cystinuria (SMP00723); Eplerenone Action Pathway (SMP00135); Ethacrynic Acid Action Pathway (SMP00097); Furosemide Action Pathway (SMP00115); Glucose Transporter Defect (SGLT2) (SMP00184); Hartnup Disorder (SMP00189); Hydrochlorothiazide Action Pathway (SMP00100); Hydroflumethiazide Action Pathway (SMP00108); Iminoglycinuria (SMP00193); Indapamide Action Pathway (SMP00110); Kidney Function (SMP00483); Leucine Stimulation on Insulin Signaling (SMP00682); Lysinuric Protein Intolerance (SMP00197); Lysinuric protein intolerance (LPI) (SMP00585); Methyclothiazide Action Pathway (SMP00081); Metolazone Action Pathway (SMP00105); Polythiazide Action Pathway (SMP00080); Quinethazone Action Pathway (SMP00091); Spironolactone Action Pathway (SMP00134); Torsemide Action Pathway (SMP00118); Triamterene Action Pathway (SMP00132); Trichlormethiazide Action Pathway (SMP00121)

Associated metabolites
Calcium; Sodium

Gene Ontology
Component: integral to membrane; intrinsic to membrane; membrane part; membrane; cell part
Function: active transmembrane transporter activity; transmembrane transporter activity; amine transmembrane transporter activity; amino acid transmembrane transporter activity; transporter activity
Process: amino acid transport; amine transport; transmembrane transport; transport; establishment of localization

References
PMID 15489334, PMID 19369195, PMID 15302935, PMID 18781797, PMID 16097034, PMID 10391915, PMID 10574970, PMID 11311135, PMID 12117417, PMID 16027961, PMID 15769744, PMID 11557028, PMID 9751058, PMID 11389679, PMID 11564694, PMID 11742812, PMID 12225859, PMID 16496379, PMID 10049700, PMID 10072483, PMID 1597461, PMID 12824232, PMID 18262359

Protein: Large neutral amino acids transporter small subunit 1 (gene SLC7A5, UniProt Q01650, HMDBP03158, locus 16q24.3); also called 4F2 LC, 4F2 light chain, 4F2LC, CD98 light chain, Integral membrane protein E16, L-type amino acid transporter 1, Solute carrier family 7 member 5, hLAT1, y+ system cationic amino acid transporter